MNXR160269: Phosphatidate phosphatase(18:2(9Z,12Z)/18:0)

Reaction: 1,2-Diacyl-sn-glycerol(18:2(9Z,12Z)/18:0) (MNXM1091554) + phosphate (MNXM9) = 1-9,12-octadecadienoyl-2-octadecanoyl-sn-glycerol-3-phosphate (MNXM1093564) + H2O (WATER)
Not balanced or not checked.
Compounds:
- 1,2-Diacyl-sn-glycerol(18:2(9Z,12Z)/18:0) (MNXM1091554; biggM:12dgr182n6180)
- phosphate (MNXM9; chebi:43474), HO4P, charge -2, SMILES [H]OP(=O)([O-])[O-]
- 1-9,12-octadecadienoyl-2-octadecanoyl-sn-glycerol-3-phosphate (MNXM1093564; biggM:pa182n6180)
- H2O (WATER; mnx:WATER), H2O, charge 0, SMILES [H]O[H]

The same reaction in each source database:
- BiGG PAPA_LNA_STC_c (Phosphatidate phosphatase(18:2(9Z,12Z)/18:0)): Phosphate + 1,2-Diacyl-sn-glycerol(18:2(9Z,12Z)/18:0) = H2O H2O + 1-9,12-octadecadienoyl-2-octadecanoyl-sn-glycerol-3-phosphate
